Pathway figure: Hybrid Assembly and Annotation of the Genome of the Indian Punica granatum, a Superfood
Paper: Hybrid Assembly and Annotation of the Genome of the Indian Punica granatum, a Superfood. Talambedu Usha, et al. Front Genet. 2022;13:786825. PMC9130716, F5

Caption: Flavonoid biosynthetic pathway found in P. granatum. Numbers 1 to 14 represent the enzymes that catalyze the respective reactions. 1) CHS; chalcone synthase [EC:2.3.1.74]; 2) E5.5.1.6; chalcone isomerase [EC:5.5.1.6]; 3) E1.14.11.9; naringenin 3-dioxygenase [EC:1.14.11.9]; 4) FLS; flavonol synthase [EC:1.14.11.23]; 5) DFR; bifunctional dihydroflavonol 4-reductase/flavanone 4-reductase [EC:1.1.1.219 1.1.1.234]; 6) E1.14.13.21; flavonoid 3′-monooxygenase [EC:1.14.13.21]; 7) ANR; anthocyanidin reductase [EC:1.3.1.77]; 8) CYP75A; flavonoid 3′,5′-hydroxylase [EC:1.14.13.88]; 9) LAR; leucoanthocyanidin reductase [EC:1.17.1.3]; 10) E2.3.1.133; shikimate O-hydroxycinnamoyltransferase [EC:2.3.1.133]; 11) CYP98A; coumaroylquinate (coumaroylshikimate) 3′-monooxygenase [EC:1.14.13.36]; 12) E2.1.1.104; caffeoyl-CoA O-methyltransferase [EC:2.1.1.104]; 13) CYP73A; trans-cinnamate 4-monooxygenase [EC:1.14.13.11]; 14) E1.14.11.19; leucoanthocyanidin dioxygenase [EC:1.14.11.19].
